MNXR152149: lipid II flippase

Reaction: PMF [side 1] + di-trans,octa-cis-undecaprenyl diphospho-[N-acetyl-alpha-D-glucosaminyl-(1->4)]-N-acetyl-alpha-D-muramoyl-L-alanyl-D-glutamyl-meso-2,6-diaminopimeloyl-D-alanyl-D-alanine [side 2] = PMF [side 2] + di-trans,octa-cis-undecaprenyl diphospho-[N-acetyl-alpha-D-glucosaminyl-(1->4)]-N-acetyl-alpha-D-muramoyl-L-alanyl-D-glutamyl-meso-2,6-diaminopimeloyl-D-alanyl-D-alanine [side 1]
Mass and charge balanced. Transport between compartments.
Compounds:
- PMF (MNXM01; mnx:PMF), H, charge 1, SMILES [H+]
- di-trans,octa-cis-undecaprenyl diphospho-[N-acetyl-alpha-D-glucosaminyl-(1->4)]-N-acetyl-alpha-D-muramoyl-L-alanyl-D-glutamyl-meso-2,6-diaminopimeloyl-D-alanyl-D-alanine (MNXM1370101; chebi:61388), C95H152N8O28P2, charge -4, SMILES CC(=O)N[C@H]1[C@H](O[C@H]2[C@H](O[C@H](C)C(=O)N[C@@H](C)C(=O)N[C@H](CCC(=O)N[C@@H](CCC[C@@H]([NH3+])C(=O)[O-])C(=O)N[C@H](C)C(=O)N[C@H](C)C(=O)[O-])C(=O)[O-])[C@@H](NC(C)=O)[C@@H](OP(=O)([O-])OP(=O)([O-])OC/C=C(/C)CC/C=C(/C)CC/C=C(/C)CC/C=C(/C)CC/C=C(/C)CC/C=C(/C)CC/C=C(/C)CC/C=C(/C)CC/C=C(\C)CC/C=C(\C)CCC=C(C)C)O[C@@H]2CO)O[C@H](CO)[C@@H](O)[C@@H]1O

The same reaction in each source database:
- MetaCyc TRANS-RXN0-286 (lipid II flippase): Und-PP-[beta-D-GlcNAc-(1->4)]-MurNAc-L-Ala-gamma-D-Glu-meso-DAP-D-Ala-D-Ala [inside] + H+ [outside] => Und-PP-[beta-D-GlcNAc-(1->4)]-MurNAc-L-Ala-gamma-D-Glu-meso-DAP-D-Ala-D-Ala [outside] + H+ [inside]
